1-heptadecanoyl-2-(5Z,8Z,11Z,14Z-eicosatetraenoyl)-sn-glycero-3-phosphocholine + H2O = 1-heptadecanoyl-sn-glycero-3-phosphocholine + (5Z,8Z,11Z,14Z)-eicosatetraenoate + H(+)
Rhea reaction RHEA:44520

Left side:
- 1-heptadecanoyl-2-(5Z,8Z,11Z,14Z-eicosatetraenoyl)-sn-glycero-3-phosphocholine [1-heptadecanoyl-2-arachidonoyl-sn-glycero-3-phosphocholine]: CHEBI:84470; formula C45H82NO8P, charge 0; SMILES CCCCC/C=C\C/C=C\C/C=C\C/C=C\CCCC(=O)O[C@H](COC(=O)CCCCCCCCCCCCCCCC)COP(=O)([O-])OCC[N+](C)(C)C
- H2O [water]: CHEBI:15377; formula H2O, charge 0; SMILES O
Right side:
- 1-heptadecanoyl-sn-glycero-3-phosphocholine: CHEBI:74340; formula C25H52NO7P, charge 0; SMILES CCCCCCCCCCCCCCCCC(=O)OC[C@@H](O)COP(=O)([O-])OCC[N+](C)(C)C
- (5Z,8Z,11Z,14Z)-eicosatetraenoate [arachidonate]: CHEBI:32395; formula C20H31O2, charge -1; SMILES CCCCC/C=C\C/C=C\C/C=C\C/C=C\CCCC(=O)[O-]
- H(+) [hydron]: CHEBI:15378; formula H, charge 1; SMILES [H+]
Reaction SMILES (left to right): CCCCC/C=C\C/C=C\C/C=C\C/C=C\CCCC(=O)O[C@H](COC(=O)CCCCCCCCCCCCCCCC)COP(=O)([O-])OCC[N+](C)(C)C.[H]O[H]>>CCCCCCCCCCCCCCCCC(=O)OC[C@@H](O)COP(=O)([O-])OCC[N+](C)(C)C.CCCCC/C=C\C/C=C\C/C=C\C/C=C\CCCC(=O)[O-].[H+]
Status: approved, chemically balanced.

Enzymes curated in Swiss-Prot (6 proteins, 6 organisms):
- Mus musculus (Mouse): Abhd16a, Phosphatidylserine lipase ABHD16A (Q9Z1Q2; physiological direction left-to-right; experimental; PMID:25580854)
- Bos taurus (Bovine): ABHD16A, Phosphatidylserine lipase ABHD16A (Q1JPD2; by similarity)
- Homo sapiens (Human): ABHD16A, Phosphatidylserine lipase ABHD16A (O95870; by similarity)
- Macaca fascicularis (Crab-eating macaque) (Cynomolgus monkey): ABHD16A, Phosphatidylserine lipase ABHD16A (Q4R8P0; by similarity)
- Pongo abelii (Sumatran orangutan) (Pongo pygmaeus abelii): ABHD16A, Phosphatidylserine lipase ABHD16A (Q5R6S0; by similarity)
- Rattus norvegicus (Rat): Abhd16a, Phosphatidylserine lipase ABHD16A (Q6MG55; by similarity)

Literature: PMID:25580854
